5-hydroxytryptamine receptor 2
KEGG ortholog K04157
Symbol: HTR2

Pathways
  Calcium signaling pathway (map04020)
  Neuroactive ligand-receptor interaction (map04080)
  Neuroactive ligand signaling (map04082)
  Gap junction (map04540)
  Serotonergic synapse (map04726)
  Inflammatory mediator regulation of TRP channels (map04750)

Diseases
  Obsessive-compulsive disorder (H01450)
  Alcohol dependence (H01611)
  Major depressive disorder (H01646)
  Schizophrenia (H01649)

Functional classification
  KEGG Orthology (KO) > Brite Hierarchies > Protein families: signaling and cellular processes > G protein-coupled receptors
  G protein-coupled receptors > Rhodopsin family > Biogenic amine > Serotonin

Genes in model organisms
  Homo sapiens (human): HTR2A, HTR2B, HTR2C
  Mus musculus (house mouse): Htr2a, Htr2b, Htr2c
  Drosophila melanogaster (fruit fly): 5-HT2A, 5-HT2B
  Caenorhabditis elegans (nematode): ser-1
  Rattus norvegicus (rat): Htr2c, Htr2b, Htr2a
  Danio rerio (zebrafish): htr2cl1, htr2ab, htr2aa, htr2b

Cross-references
  GO: 0004993
  TC: 9.A.14.3.7

References
  Nebigil CG et al. Serotonin 2B receptor is required for heart development. Proc Natl Acad Sci U S A 97:9508-13 (2000) doi:10.1073/pnas.97.17.9508
  Saltzman AG et al. Cloning of the human serotonin 5-HT2 and 5-HT1C receptor subtypes. Biochem Biophys Res Commun 181:1469-78 (1991) PMID:1722404
  Kursar JD et al. Molecular cloning, functional expression, and mRNA tissue distribution of the human 5-hydroxytryptamine2B receptor. Mol Pharmacol 46:227-34 (1994) PMID:8078486
